PdxR regulon
Streptococcus sanguinis SK36, RegPrecise 3

Biological process: Pyridoxine biosynthesis
Effector: Pyridoxal-5-phosphate
Regulator family: GntR/MocR
Regulator locus tag: SSA_1401
Regulog: PdxR - Streptococcaceae
Regulator type: Transcription factor
Size: 3 genes in 2 operons
Method: comparative genomics reconstruction; positions are relative to the first gene's start codon

Regulated operons:
Operon pdxR
  Site: TATTGTA-(18)-TACAATA at -19 (score 9.2)
  pdxR (SSA_1401): Pyridoxine biosynthesis transcriptional regulator PdxR, GntR family
Operon pdxK-pdxU
  Site: TATTGTA-(18)-TACAATA at -52 (score 9.2)
  pdxK (SSA_1400): Pyridoxal kinase (EC 2.7.1.35)
  pdxU (SSA_1399): Substrate-specific component PdxU of predicted pyridoxine ECF transporter
